POLR3GL (Homo sapiens): relations recorded in Comparative Toxicogenomics Database
Pathway Commons computed the links between genes from records about chemicals. Many just mean that two genes share a chemical or a treatment in the cited papers.

POLR3GL has its expression controlled by INS [PMID 28628672].
POLR3GL is affected by 3-isobutyl-1-methyl-7H-xanthine [PMID 28628672]; 5-aza-2'-deoxycytidine [PMID 23300844]; CGP 52608 [PMID 28238834]; benzo[a]pyrene [PMID 27901495]; bisphenol F [PMID 28628672]; cisplatin [PMID 23300844, 27392435]; copper(II) sulfate [PMID 19549813]; cyclosporin A [PMID 20106945, 25562108]; dexamethasone [PMID 28628672]; ethyl methanesulfonate [PMID 23649840]; indometacin [PMID 28628672]; methyl methanesulfonate [PMID 23649840]; silicon dioxide [PMID 25895662]; trichostatin A [PMID 28542535]; valproic acid [PMID 23179753, 37505509].
POLR3GL is in a complex with RORA.